Equation: leukotriene C4 = leukotriene A4 + glutathione
Left side:
- leukotriene C4 [leukotriene C4(2−)]: CHEBI:57973; formula C30H45N3O9S, charge -2; SMILES CCCCC/C=C\C/C=C\C=C\C=C\[C@@H](SC[C@H](NC(=O)CC[C@H]([NH3+])C(=O)[O-])C(=O)NCC(=O)[O-])[C@@H](O)CCCC(=O)[O-]
Right side:
- leukotriene A4 [leukotriene A4(1−)]: CHEBI:57463; formula C20H29O3, charge -1; SMILES CCCCC/C=C\C/C=C\C=C\C=C\[C@@H]1O[C@H]1CCCC(=O)[O-]
- glutathione [glutathionate(1−)]: CHEBI:57925; formula C10H16N3O6S, charge -1; SMILES [NH3+][C@@H](CCC(=O)N[C@@H](CS)C(=O)NCC(=O)[O-])C(=O)[O-]
Reaction SMILES (left to right): CCCCC/C=C\C/C=C\C=C\C=C\[C@@H](SC[C@H](NC(=O)CC[C@H]([NH3+])C(=O)[O-])C(=O)NCC(=O)[O-])[C@@H](O)CCCC(=O)[O-]>>CCCCC/C=C\C/C=C\C=C\C=C\[C@@H]1O[C@H]1CCCC(=O)[O-].[NH3+][C@@H](CCC(=O)N[C@@H](CS)C(=O)NCC(=O)[O-])C(=O)[O-]
Status: approved, chemically balanced.

Enzymes curated in Swiss-Prot (14 proteins, 5 organisms):
- Homo sapiens (Human): MGST3 (O14880; physiological direction right-to-left; experimental; PMID:9278457); GSTM4 (Q03013; experimental; PMID:27791009); LTC4S (Q16873; physiological direction right-to-left; experimental; PMID:23409838, PMID:27365393, PMID:27791009, PMID:7937884, PMID:9153254); MGST2 (Q99735; physiological direction left-to-right; experimental; PMID:11322876, PMID:23409838, PMID:26656251, PMID:8703034)
- Mus musculus (Mouse): Mgst2 (A2RST1; by similarity); Ltc4s (Q60860; physiological direction right-to-left; experimental; PMID:11319240, PMID:8706658); Gstm4 (Q8R5I6; by similarity); Mgst3 (Q9CPU4; physiological direction right-to-left; by similarity)
- Rattus norvegicus (Rat): Gstm4 (Q5BK56; by similarity); Ltc4s (Q925U2; physiological direction right-to-left; experimental; PMID:12445492)
- Bos taurus (Bovine): MGST2 (Q2KJG4; by similarity); LTC4S (Q2NKS0; physiological direction right-to-left; by similarity); MGST3 (Q3T100; physiological direction right-to-left; by similarity)
- Cavia porcellus (Guinea pig): LTC4S (A6XA80; physiological direction right-to-left; by similarity)

Literature: PMID:12023288, PMID:12432940, PMID:2846379, PMID:8706658, PMID:24974917, PMID:27791009, PMID:7937884, PMID:9554994

Enzyme classification: EC 4.4.1.20, leukotriene-C4 synthase
Gene Ontology function: GO:0004464 leukotriene-C4 synthase activity
Cross-references: MetaCyc LEUKOTRIENE-C4-SYNTHASE-RXN; Reactome R-HSA-266050.3; KEGG R03059
Rhea entry RHEA:17617.
